# ACTC1 mutation
KEGG variant 70v2, Homo sapiens
Type: Gain of function
Gene: ACTC1  actin, alpha cardiac muscle 1 isoform 1

[Variations]
- mutations; OmimVar: 102540

[Networks]
- Cytoskeleton in muscle cells (nt06539)

[Diseases]
- Hypertrophic cardiomyopathy (H00292)

[References]
- Keyt LK et al. Thin filament cardiomyopathies: A review of genetics, disease mechanisms, and emerging therapeutics. Front Cardiovasc Med 9:972301 (2022) doi:10.3389/fcvm.2022.972301
- Bai F et al. The immediate effect of HCM causing actin mutants E99K and A230V on actin-Tm-myosin interaction in thin-filament reconstituted myocardium. J Mol Cell Cardiol 79:123-32 (2015) doi:10.1016/j.yjmcc.2014.10.014
